# Aspartate carbamoyltransferase (gene PYRB, UniProt Q18CS8, HMDBP12494); also called Aspartate transcarbamylase, ATCase

Organism: Clostridioides difficile 630
EC: 2.1.3.2
Domains: OTCace (PF00185), OTCace_N (PF02729)

## Pathways
Alanine, aspartate and glutamate metabolism (map00250); Biosynthesis of cofactors (map01240); Pyrimidine metabolism (map00240); UMP biosynthesis via de novo pathway

## Associated metabolites
Carbamoyl

## Gene Ontology
Biological process: cellular amino acid metabolic process; 'de novo' pyrimidine nucleobase biosynthetic process; 'de novo' UMP biosynthetic process
Molecular function: amino acid binding; aspartate carbamoyltransferase activity

## References
PMID 16804543